Relations of Homo sapiens EPS15L1 in Comparative Toxicogenomics Database, through Pathway Commons
Gene-to-gene relations here were derived automatically, often by joining two papers through a shared chemical. They need not mean that one gene acts on the other.

EPS15L1 has its state changed by ABCB1 [PMID 25728017, 28903495]; ALAD [PMID 16341691, 19515364, 20510440, 28903495, 30025905, 30081045]; ALDH2 [PMID 28212632, 28903495]; BACH1 [PMID 28903495, 36096218]; GCLM [PMID 25728017, 28903495]; GSTT1 [PMID 25728017, 28903495]; HECTD4 [PMID 28212632, 28903495]; MT2A [PMID 22005883, 28903495]; MYL2 [PMID 28212632, 28903495]; SLC11A2 [PMID 25483413, 28903495]; SLC4A7 [PMID 17687451, 28903495]; STIM1 [PMID 24953315, 28903495]; TRPC1 [PMID 24953315, 28903495]; VDR [PMID 19515364, 20692022, 23433214, 28903495].
EPS15L1 is affected by 17beta-estradiol [PMID 27026707, 31614463]; 2,2',4,4'-Tetrabromodiphenyl ether [PMID 31675489]; 2,4-dibromophenyl 2,4,6-tribromophenyl ether [PMID 31675489]; 2-palmitoylglycerol [PMID 37199045]; 3,3',5,5'-tetrabromobisphenol A [PMID 31675489]; Aflatoxin B2 alpha [PMID 30157460]; Enterolactone [PMID 19167446]; FR900359 [PMID 37730182]; N(alpha)-methyl-L-tryptophan [PMID 31054353]; acrolein [PMID 32699268]; aflatoxin B1 [PMID 30157460]; alpha-pinene [PMID 32699268]; benzo[a]pyrene [PMID 30157460]; benzo[e]pyrene [PMID 30157460]; bisphenol A [PMID 31675489, 37567409]; caffeine [PMID 35688186]; coumarin [PMID 35688186]; coumestrol [PMID 19167446]; cyclosporin A [PMID 27989131]; cylindrospermopsin [PMID 24921660]; doxorubicin [PMID 29803840]; formaldehyde [PMID 23649840]; ivermectin [PMID 32959892]; lead(0) [PMID 28903495]; methapyrilene [PMID 30157460].
EPS15L1 is affected by ozone [PMID 32699268]; quercetin [PMID 35688186]; valproic acid [PMID 25979313]; volatile organic compound [PMID 32699268]; vorinostat [PMID 27188386].